iSBO_1134: Histidine Metabolism
Organism: Shigella boydii Sb227
10 reactions and 9 genes.

reaction | equation | compartment | EC | gene rule | PMID
Phosphoribosylpyrophosphate synthetase | ATP + Alpha-D-Ribose 5-phosphate ⇌ AMP + H+ + 5-Phospho-alpha-D-ribose 1-diphosphate | cytosol | 2.7.6.1 | prsA [SBO_1860] | -
ATP phosphoribosyltransferase | ATP + 5-Phospho-alpha-D-ribose 1-diphosphate → Diphosphate + 1-(5-Phosphoribosyl)-ATP | cytosol | 2.4.2.17 | hisG [SBO_0845] | -
Phosphoribosyl-ATP pyrophosphatase | H2O + 1-(5-Phosphoribosyl)-ATP → H+ + Diphosphate + 1-(5-Phosphoribosyl)-AMP | cytosol | 3.6.1.31 | hisI [SBO_0852] | -
Phosphoribosyl-AMP cyclohydrolase | H2O + 1-(5-Phosphoribosyl)-AMP → 1-(5-Phosphoribosyl)-5-[(5-phosphoribosylamino)methylideneamino]imidazole-4-carboxamide | cytosol | 3.5.4.19 | hisI [SBO_0852] | -
1-(5-phosphoribosyl)-5-[(5-phosphoribosylamino)methylideneamino)imidazole-4-carboxamide isomerase | 1-(5-Phosphoribosyl)-5-[(5-phosphoribosylamino)methylideneamino]imidazole-4-carboxamide ⇌ 5-[(5-phospho-1-deoxyribulos-1-ylamino)methylideneamino]-1-(5-phosphoribosyl)imidazole-4-carboxamide | cytosol | 5.3.1.16 | hisA [SBO_0850] | -
Imidazole-glycerol-3-phosphate synthase | L-Glutamine + 5-[(5-phospho-1-deoxyribulos-1-ylamino)methylideneamino]-1-(5-phosphoribosyl)imidazole-4-carboxamide → 5-Amino-1-(5-Phospho-D-ribosyl)imidazole-4-carboxamide + D-erythro-1-(Imidazol-4-yl)glycerol 3-phosphate + L-Glutamate + H+ | cytosol | 4.1.3.-, 2.4.2.- | hisH [SBO_0849] and hisF [SBO_0851] | -
Imidazoleglycerol-phosphate dehydratase | D-erythro-1-(Imidazol-4-yl)glycerol 3-phosphate → H2O + 3-(Imidazol-4-yl)-2-oxopropyl phosphate | cytosol | 4.2.1.19 | hisB [SBO_0848] | -
Histidinol-phosphate transaminase | L-Glutamate + 3-(Imidazol-4-yl)-2-oxopropyl phosphate → 2-Oxoglutarate + L-Histidinol phosphate | cytosol | 2.6.1.9 | hisC [SBO_0847] | -
Histidinol-phosphatase | H2O + L-Histidinol phosphate → L-Histidinol + Phosphate | cytosol | 3.1.3.15 | hisB [SBO_0848] | -
Histidinol dehydrogenase | H2O + L-Histidinol + 2 NAD+ → 3 H+ + L-Histidine + 2 NADH | cytosol | 1.1.1.23 | hisD [SBO_0846] | -